CFAP263 (coiled-coil domain containing 113)
Signalling relations curated in SPIKE. Organism: Homo sapiens.

Interacts with: IMMT (Y2H) [PMID 16169070, 17145710]; GIT1 (Y2H) [PMID 17145710]; HAP1 (Y2H) [PMID 16169070, 17145710]; PFN2 (Y2H) [PMID 17145710]